Curated chemical-gene interactions, Comparative Toxicogenomics Database
Organism: Rattus norvegicus

The compound results in decreased expression of mRNA:
- Gabrd, Grin1, Nefh, Nefl, Sox10 (PMID 19651682)

The compound results in decreased expression of protein:
- Nefh (PMID 19651682)

The compound results in increased expression of mRNA:
- Nes (PMID 19651682)

Interactions in context:
- [the compound results in increased abundance of trimethyltin] which results in decreased expression of ARG1 mRNA (PMID 30993381)
- [the compound results in increased abundance of trimethyltin] which results in increased expression of CD86 mRNA (PMID 30993381)
- [the compound results in increased abundance of trimethyltin] which results in increased expression of CXCL1 mRNA (PMID 30993381)
- Cortisone promotes the reaction [[the compound results in increased abundance of trimethyltin] which results in increased expression of HSD11B1 mRNA] (PMID 30993381)
- INS protein affects the reaction [[the compound results in increased abundance of trimethyltin] which results in increased expression of HSD11B1 mRNA] (PMID 30993381)
- [the compound results in increased abundance of trimethyltin] which results in increased expression of HSD11B1 mRNA (PMID 30993381)
- [the compound results in increased abundance of trimethyltin] which results in increased expression of IL6 mRNA (PMID 30993381)
- [the compound results in increased abundance of trimethyltin] promotes the reaction [INS protein affects the expression of NEFH mRNA] (PMID 30993381)
- [the compound results in increased abundance of trimethyltin] which results in increased expression of ITGAM mRNA (PMID 30993381)
- [the compound results in increased abundance of trimethyltin] which results in increased expression of MRC1 mRNA (PMID 30993381)
- [the compound results in increased abundance of trimethyltin] which results in increased expression of TNF mRNA (PMID 30993381)

Compound: trimethyltin chloride (MeSH C040533)
